4-(4-((2',3',4',6'-tetra-O-acetylglucopyranosyl)thiomethyl)-5-iodo-1-H-1,2,3-triazol-1-yl)benzenesulfonamide
Homo sapiens, Comparative Toxicogenomics Database, MeSH C568517

4-(4-((2',3',4',6'-tetra-O-acetylglucopyranosyl)thiomethyl)-5-iodo-1-H-1,2,3-triazol-1-yl)benzenesulfonamide results in decreased activity of protein:
- CA12, CA2, CA9 (PMID 21851094)

4-(4-((2',3',4',6'-tetra-O-acetylglucopyranosyl)thiomethyl)-5-iodo-1-H-1,2,3-triazol-1-yl)benzenesulfonamide results in increased expression of protein:
- CA12 (PMID 21851094)

4-(4-((2',3',4',6'-tetra-O-acetylglucopyranosyl)thiomethyl)-5-iodo-1-H-1,2,3-triazol-1-yl)benzenesulfonamide results in decreased expression of mRNA:
- CA9 (PMID 21851094)

4-(4-((2',3',4',6'-tetra-O-acetylglucopyranosyl)thiomethyl)-5-iodo-1-H-1,2,3-triazol-1-yl)benzenesulfonamide results in decreased expression of protein:
- CA9 (PMID 21851094)

Interactions in context:
- [4-(4-((2',3',4',6'-tetra-O-acetylglucopyranosyl)thiomethyl)-5-iodo-1-H-1,2,3-triazol-1-yl)benzenesulfonamide inhibits the reaction [Oxygen deficiency results in increased expression of CA9 protein]] which results in increased expression of CA12 protein (PMID 21851094)
- [4-(4-((2',3',4',6'-tetra-O-acetylglucopyranosyl)thiomethyl)-5-iodo-1-H-1,2,3-triazol-1-yl)benzenesulfonamide results in decreased expression of CA9 protein] which results in increased expression of CA12 protein (PMID 21851094)
- 4-(4-((2',3',4',6'-tetra-O-acetylglucopyranosyl)thiomethyl)-5-iodo-1-H-1,2,3-triazol-1-yl)benzenesulfonamide inhibits the reaction [Oxygen deficiency results in increased expression of CA9 mRNA] (PMID 21851094)
- 4-(4-((2',3',4',6'-tetra-O-acetylglucopyranosyl)thiomethyl)-5-iodo-1-H-1,2,3-triazol-1-yl)benzenesulfonamide inhibits the reaction [Oxygen deficiency results in increased expression of CA9 protein] (PMID 21851094)

Effects on cell and tissue processes:
- 4-(4-((2',3',4',6'-tetra-O-acetylglucopyranosyl)thiomethyl)-5-iodo-1-H-1,2,3-triazol-1-yl)benzenesulfonamide inhibits the reaction [CA9 protein results in increased cell population proliferation], in Fibroblasts (PMID 21851094)
